A mathematical model (Rattus)

Compartments: extracellular (size 1) GO:0005615; cytosol (size 1) GO:0005829; intravesicular (size 1) GO:0005790

Species
- EC [extracellular]: initial 1000; CHEBI:29108; KEGG C00076
- Z [cytosol]: initial 0; CHEBI:29108; KEGG C00076
- A [cytosol]: initial 0.45; CHEBI:16595; KEGG C01245
- Y [intravesicular]: initial 0.36; CHEBI:29108; KEGG C00076

Reactions
1. vin (transport): EC [extracellular] => Z [cytosol]
   rate = cytosol * (v0 + v1 * beta)
   with v0 = 2, v1 = 1
   GO:0006816, GO:0007204
2. v2 (transport): Z [cytosol] => Y [intravesicular]
   rate = intravesicular * Vm2 * Z^2 / (K2^2 + Z^2)
   with Vm2 = 6.5, K2 = 0.1
   GO:0051481
3. v3 (transport): Y [intravesicular] => Z [cytosol]
   modifier: A [cytosol] (raises the rate)
   rate = cytosol * Vm3 * A^4 * Y^2 * Z^4 / ((Ka^4 + A^4) * (Ky^2 + Y^2) * (Kz^4 + Z^4))
   with Vm3 = 19.5, Ka = 0.2, Ky = 0.2, Kz = 0.3
   GO:0006816, GO:0051482
4. v4 (transport): Y [intravesicular] => Z [cytosol]
   rate = cytosol * Kf * Y
   with Kf = 1
   GO:0007204
5. v5 (transport): Z [cytosol] => EC [extracellular]
   rate = extracellular * K * Z
   with K = 10
   GO:0051481
6. Agonist stimulated production of IP3 (production): (nothing) => A [cytosol]
   rate = cytosol * beta * Vp
   with Vp = 2.5
   GO:0006021, GO:0007200
7. Ca dependent IP3 degradation (degradation): A [cytosol] => (nothing)
   modifier: Z [cytosol] (raises the rate)
   rate = cytosol * Vd * A^2 * Z^n / ((Kp^2 + A^2) * (Kd^n + Z^n))
   with Vd = 80, Kp = 1, Kd = 0.4, n = 4
   GO:0019310
8. Ca independent IP3 degradation (degradation): A [cytosol] => (nothing)
   rate = cytosol * epsilon * A
   with epsilon = 0.1
   GO:0019310

Parameters
beta = 0.5

This is Borghans1997 - Calcium Oscillation - Model 2 (BioModels BIOMD0000000044).

Organism: Rattus
Publication: PMID 17029867
Annotated as: GO:0019722, GO:0048016, KEGG rno04020

Borghans1997 - Calcium Oscillation - Model 2
A theoretical expoloration of possible mechanisms of intracellular calcium oscillations has been studied, considering three hypothesis (see below). This model corresponds to the second hypothesis.
This model is described in the article:
Complex intracellular calcium oscillations. A theoretical exploration of possible mechanisms.
Borghans JM, Dupont G, Goldbeter A.
Biophys. Chem. 1997 May; 66(1): 25-41
Abstract:
Intracellular Ca(2+) oscillations are commonly observed in a large number of cell types in response to stimulation by an extracellular agonist. In most cell types the mechanism of regular spiking is well understood and models based on Ca(2+)-induced Ca(2+) release (CICR) can account for many experimental observations. However, cells do not always exhibit simple Ca(2+) oscillations. In response to given agonists, some cells show more complex behaviour in the form of bursting, i.e. trains of Ca(2+) spikes separated by silent phases. Here we develop several theoretical models, based on physiologically plausible assumptions, that could account for complex intracellular Ca(2+) oscillations. The models are all based on one- or two-pool models based on CICR. We extend these models by (i) considering the inhibition of the Ca(2+)-release channel on a unique intracellular store at high cytosolic Ca(2+) concentrations, (ii) taking into account the Ca(2+)-activated degradation of inositol 1,4,5-trisphosphate (IP(3)), or (iii) considering explicity the evolution of the Ca(2+) concentration in two different pools, one sensitive and the other one insensitive to IP(3). Besides simple periodic oscillations, these three models can all account for more complex oscillatory behaviour in the form of bursting. Moreover, the model that takes the kinetics of IP(3) into account shows chaotic behaviour.